EC 1.14.15.26: toluene methyl-monooxygenase (BRENDA)
Reaction: + + 2 reduced ferredoxin [iron-sulfur] cluster + 2 H+ = + 2 oxidized ferredoxin [iron-sulfur] cluster +
Synonyms: ntnM, xylM
BRENDA pathways: aerobic toluene degradation
KEGG pathways: Microbial metabolism in diverse environments
MetaCyc pathways: 1,3-dimethylbenzene degradation to 3-methylbenzoate; 1,4-dimethylbenzene degradation to 4-methylbenzoate; 3-chlorotoluene degradation II; toluene degradation to benzoate

Protein:
- Pseudomonas putida, Pseudomonas putida PaW1 [Shaw 1992, Brinkmann 1992]
- ntnM (O52643) (4-nitrotoluene monooxygenase hydroxylase component NtnM, acts with reductase component NtnA, EC 1.8.1.3); Pseudomonas sp. TW3 [James 1998]
- xylM (P21395) (P21395 i.e. subunit XylM, acts with electron transfer component XylA, cf. EC 1.18.1.3); Pseudomonas putida [Suzuki 1991]
- xylM (P21395) (encoded by TOL plasmid); Pseudomonas putida [Shaw 1995]

Substrates and products:
- 2-fluorotoluene + O2 + 2 reduced ferredoxin [iron-sulfur] cluster + 2 H+ -> 2-fluorobenzyl alcohol + 2 oxidized ferredoxin [iron-sulfur] cluster + H2O; Pseudomonas putida, Pseudomonas putida PaW1 [Brinkmann 1992]
- 3-chlorotoluene + O2 + 2 reduced ferredoxin [iron-sulfur] cluster + 2 H+ -> 3-chlorobenzyl alcohol + 2 oxidized ferredoxin [iron-sulfur] cluster + H2O; Pseudomonas putida, Pseudomonas putida PaW1 [Brinkmann 1992]
- 3-fluorotoluene + O2 + 2 reduced ferredoxin [iron-sulfur] cluster + 2 H+ -> 3-fluorobenzyl alcohol + 2 oxidized ferredoxin [iron-sulfur] cluster + H2O; Pseudomonas putida, Pseudomonas putida PaW1 [Brinkmann 1992]
- 3-methyltoluene + O2 + 2 reduced ferredoxin [iron-sulfur] cluster + 2 H+ -> 3-methylbenzyl alcohol + 2 oxidized ferredoxin [iron-sulfur] cluster + H2O; Pseudomonas putida, Pseudomonas putida PaW1 [Brinkmann 1992]
- 4-chlorotoluene + O2 + 2 reduced ferredoxin [iron-sulfur] cluster + 2 H+ -> 4-chlorobenzyl alcohol + 2 oxidized ferredoxin [iron-sulfur] cluster + H2O; Pseudomonas putida, Pseudomonas putida PaW1 [Brinkmann 1992]
- 4-fluorotoluene + O2 + 2 reduced ferredoxin [iron-sulfur] cluster + 2 H+ -> 4-fluorobenzyl alcohol + 2 oxidized ferredoxin [iron-sulfur] cluster + H2O; Pseudomonas putida [Brinkmann 1992]
- 4-methyltoluene + O2 + 2 reduced ferredoxin [iron-sulfur] cluster + 2 H+ -> 4-methylbenzyl alcohol + 2 oxidized ferredoxin [iron-sulfur] cluster + H2O; Pseudomonas putida [Brinkmann 1992]
- m-xylene + O2 + 2 reduced ferredoxin [iron-sulfur] cluster + 2 H+ -> 3-methylbenzyl alcohol + 2 oxidized ferredoxin [iron-sulfur] cluster + H2O; Pseudomonas putida [Shaw 1995]
- o-xylene + O2 + 2 reduced ferredoxin [iron-sulfur] cluster + 2 H+ -> 2-methylbenzyl alcohol + 2 oxidized ferredoxin [iron-sulfur] cluster + H2O; Pseudomonas putida [Shaw 1995]
- p-xylene + O2 + 2 reduced ferredoxin [iron-sulfur] cluster + 2 H+ -> 4-methylbenzyl alcohol + 2 oxidized ferredoxin [iron-sulfur] cluster + H2O; Pseudomonas putida [Shaw 1995]
- toluene + O2 + 2 reduced ferredoxin [iron-sulfur] cluster + 2 H+ -> benzyl alcohol + 2 oxidized ferredoxin [iron-sulfur] cluster + H2O; Pseudomonas putida [Brinkmann 1992, Shaw 1995]

Cofactors:
- electron-transfer component XylA, EC 1.18.1.3 contains 1 mol FAD per mol of enzyme. The electron flow is from NADH to FAD to[2Fe-2S]; Pseudomonas putida [Shaw 1992]

Metals and ions:
- Fe2+ (required); Pseudomonas putida [Shaw 1995]

Function:
- physiological function (operon NtnWCMAB encodes enzymes which are expressed during growth on both 4-nitrotoluene and toluene and are responsible for their oxidation to 4-nitrobenzoate and benzoate, respectively. These genes encode an alcohol dehydrogenase homolog (ntnW), an NAD1-linked benzaldehyde dehydrogenase (ntnC), a two-gene toluene monooxygenase (ntnMA), and part of a benzyl alcohol dehydrogenase (ntnB)); Pseudomonas sp. TW3 [James 1998]
- physiological function (presence of chlorinated toluenes induces expression of enzymes of the xylene degradation sequence. Conjugative transfer of the TOL plasmid from Pseudomonas putida strain PaW1 to Pseudomonas sp. strain B13 and Pseudomonas cepacia strain JH230 allows the isolation of hybrid strains capable of growing in the presence of 3-chloro-, 4-chloro- and 3,5-dichlorotoluene); Pseudomonas putida [Brinkmann 1992]

Localisation:
- membrane; Pseudomonas putida [Suzuki 1991, Shaw 1995]

pH optimum:
- 7; Pseudomonas putida [Shaw 1995]

Stability:
- after separation of the solubilized enzyme by anion exchange chromatography, the stability of xylene monooxygenase is drastically reduced; Pseudomonas putida [Shaw 1995]

Purification:
- activity can be solubilized by detergents, octyl-beta-glucopyranoside and 3-[(3-cholamidopropyl)dimethyiammonio]-l-propanesulfonate; Pseudomonas putida [Shaw 1995]

Application:
- degradation (presence of chlorinated toluenes induces expression of enzymes of the xylene degradation sequence. Conjugative transfer of the TOL plasmid from Pseudomonas putida strain PaW1 to Pseudomonas sp. strain B13 and Pseudomonas cepacia strain JH230 allows the isolation of hybrid strains capable of growing in the presence of 3-chloro-, 4-chloro- and 3,5-dichlorotoluene); Pseudomonas putida [Brinkmann 1992]

Names used:
- ntnM; Pseudomonas sp. TW3 [James 1998]
- xylM; Pseudomonas putida [Shaw 1992, Suzuki 1991]

References:
[Shaw 1992] Shaw, J.; Harayama, S. Purification and characterisation of the NADH acceptor reductase component of xylene monooxygenase encoded by the TOL plasmid pWWO of Pseudomonas putida mt-2 (1992), Eur. J. Biochem., 209, 51-61 .
[Brinkmann 1992] Brinkmann, U.; Reineke, W. Degradation of chlorotoluenes by in vivo constructed hybrid strains problems of enzyme specificity, induction and prevention of meta-pathway (1992), FEMS Microbiol. Lett., 96, 81-88 .
[Suzuki 1991] Suzuki, M.; Hayakawa, T.; Shaw, J.; Rekik, M.; Harayama, S. Primary structure of xylene monooxygenase Similarities to and differences from the alkane hydroxylation system (1991), J. Bacteriol., 173, 1690-1695 .
[James 1998] James, K.; Williams, P. ntn genes determining the early steps in the divergent catabolism of 4-nitrotoluene and toluene in Pseudomonas sp. strain TW3 (1998), J. Bacteriol., 180, 2043-2049 .
[Shaw 1995] Shaw, J.; Harayama, S. Characterization in vitro of the hydroxylase component of xylene monooxygenase, the first enzyme of the TOL-plasmid-encoded pathway for the mineralization of toluene and xylenes (1995), J. Ferment. Bioeng., 79, 195-199 .